Oxidative Phosphorylation in Escherichia coli str. K-12 substr. MG1655
Subsystem of e_coli_core, a genome-scale metabolic model of Escherichia coli str. K-12 substr. MG1655. It holds 8 reactions and 38 genes.

1. Adenylate kinase (ADK1), EC 2.7.4.3
   AMP + ATP <-> 2 ADP  (cytosol)
   Genes: adk

2. ATP synthase (four protons for one ATP) (ATPS4r), EC 3.6.3.14
   4 H+ [extracellular space] + Phosphate [cytosol] + ADP [cytosol] <-> H2O [cytosol] + 3 H+ [cytosol] + ATP [cytosol]
   Genes: ((atpF and atpE and atpB) and (atpC and atpD and atpG and atpA and atpH)) or ((atpF and atpE and atpB) and (atpC and atpD and atpG and atpA and atpH) and atpI)

3. Cytochrome oxidase bd (ubiquinol-8: 2 protons) (CYTBD)
   2 H+ [cytosol] + 0.5 O2 [cytosol] + Ubiquinol-8 [cytosol] -> H2O [cytosol] + 2 H+ [extracellular space] + Ubiquinone-8 [cytosol]
   Genes: (appC and appB) or (cydA and cydB)

4. NAD(P) transhydrogenase (THD2), EC 1.6.1.1
   2 H+ [extracellular space] + NADH [cytosol] + NADP+ [cytosol] -> 2 H+ [cytosol] + NAD+ [cytosol] + NADPH [cytosol]
   Genes: pntB and pntA

5. NADH dehydrogenase (ubiquinone-8 & 3 protons) (NADH16), EC 1.6.5.3
   4 H+ [cytosol] + NADH [cytosol] + Ubiquinone-8 [cytosol] -> 3 H+ [extracellular space] + NAD+ [cytosol] + Ubiquinol-8 [cytosol]
   Genes: nuoN and nuoM and nuoL and nuoK and nuoJ and nuoI and nuoH and nuoG and nuoF and nuoE and nuoC and nuoB and nuoA

6. NAD transhydrogenase (NADTRHD), EC 1.6.1.1, 1.6.1.2, 1.6.1.3
   NAD+ + NADPH -> NADH + NADP+  (cytosol)
   Genes: sthA or (pntB and pntA)

7. Succinate dehydrogenase (irreversible) (SUCDi)
   Ubiquinone-8 + Succinate -> Ubiquinol-8 + Fumarate  (cytosol)
   Genes: sdhC and sdhD and sdhA and sdhB

8. Fumarate reductase (FRD7)
   Ubiquinol-8 + Fumarate -> Ubiquinone-8 + Succinate  (cytosol)
   Genes: frdD and frdC and frdB and frdA

Genes: adk, atpF, atpE, atpB, atpC, atpD, atpG, atpA, atpH, atpI, appC, appB, cydA, cydB, sdhC, sdhD, sdhA, sdhB, pntB, pntA, frdD, frdC, frdB, frdA, nuoN, nuoM, nuoL, nuoK, nuoJ, nuoI, nuoH, nuoG, nuoF, nuoE, nuoC, nuoB, nuoA, sthA